Organism: Mus musculus
Source: PhosphoSitePlus regulatory sites

Modified sites with a known effect (4):
- S58 phosphorylation: PRGGARAsPATQPPP | function: activity, induced | process: translation, altered | note: regulates splicing | PMID 12478298
- T71 phosphorylation: PPLLPPStPGPDATV | function: activity, induced | process: translation, altered | note: regulates splicing | PMID 12478298
- T84 phosphorylation: TVVGSAPtPLLPPSA | function: activity, induced | process: translation, altered | note: regulates splicing | PMID 12478298
- Y440 phosphorylation: GAYREHPyGRY____ | function: intracellular localization | PMID 16179349

Protein: Khdrbs1 (KH domain containing, RNA binding, signal transduction associated 1)
Protein type: RNA-binding
UniProt: Q60749
